Reaction: 3-methylbutanol (MNXM1670) + H(+) (MNXM1) + acetate (MNXM26) = 3-methylbutyl acetate (MNXM7451) + H2O (WATER)
Mass and charge balanced.

The same reaction in each source database:
- BiGG: Acetate + H+ + Isoamyl alcohol C5H12O = H2O H2O + Isoamyl acetate C7H14O2
- KEGG: Isoamyl acetate + H2O <=> 3-Methylbutanol + Acetate
- MetaCyc: 3-methylbutyl acetate + H2O => 3-methylbutanol + acetate + H+
- Rhea: 3-methylbutyl acetate + H2O = 3-methylbutan-1-ol + acetate + H(+)
- SABIO-RK: H2O + Isoamyl acetate = Acetate + 3-Methylbutanol
- ModelSEED: H2O + Isoamyl acetate = Acetate + H+ + Isoamyl alcohol

Names: Isoamyl acetate hydrolyzing esterase; 3-methylbutyl acetate acetohydrolase; Isoamyl acetate-hydrolyzing esterase; ACHLE1; isoamyl acetate esterase
EC numbers: 3.1; 3.1.1.112 (isoamyl acetate esterase); 3.1.1.M7
Source identifiers: BiGG ACHLE1, KEGG R12516, MetaCyc RXN-19385, Rhea 60436, SABIO-RK 13427, ModelSEED rxn13215
MetaNetX MNXR95262
